L-arginine degradation via AST pathway in Burkholderia pseudomallei (strain K96243)

Class: Amino-acid degradation

Sub-pathway: L-glutamate and succinate from L-arginine
Step 2 of 5: N-succinylarginine dihydrolase, gene astB (BPSL2386), UniProt Q63SD8, EC 3.5.3.23
  N(2)-succinyl-L-arginine + 2 H2O + 2 H(+) = N(2)-succinyl-L-ornithine + 2 NH4(+) + CO2 [RHEA:19533]
  Function: Catalyzes the hydrolysis of N(2)-succinylarginine into N(2)-succinylornithine, ammonia and CO(2).
  Evidence for the pathway: by sequence model
Step 4 of 5: N-succinylglutamate 5-semialdehyde dehydrogenase, gene astD (BPSL2387), UniProt Q63SD7, EC 1.2.1.71
  N-succinyl-L-glutamate 5-semialdehyde + NAD(+) + H2O = N-succinyl-L-glutamate + NADH + 2 H(+) [RHEA:10812]
  Evidence for the pathway: by sequence model
Step 5 of 5: Succinylglutamate desuccinylase, gene astE (BPSL2385), UniProt Q63SD9, EC 3.5.1.96
  N-succinyl-L-glutamate + H2O = L-glutamate + succinate [RHEA:15169]
  Cofactors: Zn(2+)
  Function: Transforms N(2)-succinylglutamate into succinate and glutamate.
  Evidence for the pathway: by sequence model
